Mir680-1 (MGI:MGI:3629682)
Organism: Mus musculus
Type: Gene Ontology causal activity model

Annotated activities:
- Mir680-1 acts causally upstream of or within response to muscle activity [genetic interaction: PMID 20086200]
- Mir680-1 acts causally upstream of or within cellular response to leukemia inhibitory factor [expression pattern: PMID 20439489]